Relations of Homo sapiens MIR4777 in Comparative Toxicogenomics Database, through Pathway Commons

MIR4777 is affected by sodium arsenite [PMID 28972549].